Thermodynamics of the reactions of methylaspartate ammonia-lyase (EC 4.3.1.2), NIST TECRDB

L-threo-3-methylaspartate(aq) = 2-methylfumarate(aq) + ammonia(aq)
  Barker H.A.; Smyth R.D.; Wilson R.M.; Weissbach H.; J. Biol. Chem.; 234 320 (1959). Method: spectrophotometry. Buffer: {Tris (0.05 mol dm-3) + HCl} and ethanolamine (0.05 mol dm-3) + ethanolamine (0.05 mol dm-3).
  - K' 0.238, T 298.15 K, pH 7.9, rating B
  - K' 0.306, T 298.15 K, pH 9.7, rating B